# Oxalyl-CoA
KEGG compound C00313

[Properties]
Formula: C23H36N7O19P3S
Exact mass: 839.1000
Mol weight: 839.56

[Reactions]
Glyoxylate + CoA + NADP+ <=> Oxalyl-CoA + NADPH + H+ (R00468, EC 1.2.1.17)
ATP + Oxalate + CoA <=> AMP + Diphosphate + Oxalyl-CoA (R01558, EC 6.2.1.8)
Succinyl-CoA + Oxalate <=> Succinate + Oxalyl-CoA (R01559, EC 2.8.3.2)
Oxalyl-CoA <=> Formyl-CoA + CO2 (R01908, EC 4.1.1.8)
Oxalyl-CoA + L-2,3-Diaminopropanoate <=> CoA + 3-(Carboxycarbonylamino)-L-alanine (R04211, EC 2.3.1.58)
Formyl-CoA + Oxalate <=> Formate + Oxalyl-CoA (R07290, EC 2.8.3.16)
Acetyl-CoA + Oxalate <=> Acetate + Oxalyl-CoA (R10614, EC 2.8.3.19)

[Pathways]
Glyoxylate and dicarboxylate metabolism (map00630)
Metabolic pathways (map01100)

[Classification]
Lipids > FA  Fatty acyls > FA07 Fatty esters > FA0705 Fatty acyl CoAs

[Cross-references]
PubChem: 3607
ChEBI: 15535
LIPIDMAPS: LMFA07050357
PDB-CCD: OXK[PDBj]
J-GLOBAL: J2.729.378F
